Data on one enzyme class from the literature (BRENDA) (part 6 of 7)
Reaction: RNAn+1 + phosphate = RNAn + a nucleoside diphosphate
Reaction and mechanism in Pseudomonas aeruginosa: RNAn+1 + phosphate = RNAn + a nucleoside diphosphate (mechanism of elongation, overview) [Godefroy-Colburn 1972]
Substrates and products in Pseudomonas aeruginosa: RNAn + a nucleoside diphosphate <=> RNAn+1 + phosphate (specificity overview) [Godefroy-Colburn 1972]; RNAn+1 + phosphate <=> RNAn + a nucleoside diphosphate [Godefroy-Colburn 1972]
Function in Pseudomonas aeruginosa: physiological function (the KH-S1 domains of PNPase are required for the type III secretion system (T3SS) and bacterial virulence. PNPase shows a pleiotropic role in gene regulation. The RNA level of exsA is decreased in a mutant lacking the KH-S1 domains. The pilus biosynthesis genes are down regulated and the type VI secretion system (T6SS) genes are up regulated in the mutant, which is caused by increased levels of small RNAs, RsmY, and RsmZ. Deletion of the KH-S1 domains does not affect the transcription of RsmY/Z, but increases their stabilities) [Chen 2016]; physiological function (mutation of the polynucleotide phosphorylase encoding gene increases bacterial tolerance to aminoglycoside antibiotics. The upregulation of the multidrug efflux pump MexXY genes is responsible for the increased tolerance of the polynucleotide phosphorylase mutant. Polynucleotide phosphorylase controls the translation of the armZ mRNA, which regulates the expression of MexXY through its 59 untranslated region) [Fan 2020]; physiological function (mutation of the polynucleotide phosphorylase coding gene pnp increases the bacterial resistance to ciprofloxacin.The expression of pyocin biosynthesis genes is decreased in the pnp mutant. PrtR, a negative regulator of pyocin biosynthesis genes, is upregulated in the pnp mutant. Polynucleotide phosphorylase represses the expression of PrtR on the posttranscriptional level. A fragment containing 43 nucleotides of the 5' untranslated region is involved in the polynucleotide phosphorylase mediated regulation of PrtR) [Fan 2019]
Localisation in Pseudomonas aeruginosa: soluble [Godefroy-Colburn 1972]
pH optimum in Pseudomonas aeruginosa: 8-9.5 [Godefroy-Colburn 1972]
Substrates and products in Staphylococcus aureus: 2',3'-cyclic RNAn + phosphate -> RNA(n-1) + a nucleotide diphosphate [Numata 2014]; 3'-phosphorylated RNA(n) + phosphate -> RNA(n-1) + a nucleotide diphosphate (product: enzyme inefficiently degrades 3'-phosphorylated RNA) [Numata 2014]; poly(A)(n-1) + ADP <=> poly(A)n + phosphate [Numata 2014]; poly(A)n + phosphate <=> poly(A)(n-1) + ADP [Numata 2014]; RNA(n) + phosphate -> RNA(n-1) + a nucleotide diphosphate [Numata 2014]
KM in Staphylococcus aureus: 0.022 mM for RNA(n) (pH 8.4, 37°C) [Numata 2014]; 0.042 mM for 2',3'-cyclic RNAn (pH 8.4, 37°C) [Numata 2014]; 0.156 mM for 3'-phosphorylated RNA(n) (pH 8.4, 37°C) [Numata 2014]
Function in Staphylococcus aureus: physiological function (the cvfA-deletion mutant phenotype showing decreased agr expression and hemolysin production, is suppressed by disrupting pnpA-encoding PNPase. Loss of the 3'- to 5'-exonuclease activity is required for suppression. CvfA protein hydrolyzes a 2',3'-cyclic phosphodiester bond at the RNA 3' terminus, producing RNA with a 3'-phosphate. Purified PNPase efficiently degrades RNA with 2',3'-cyclic phosphate at the 3' terminus (2',3'-cyclic RNA), but it inefficiently degrades 3'-phosphorylated RNA) [Numata 2014]
Natural substrates and products in Mus musculus: RNAn+1 + phosphate <=> RNAn + a nucleoside diphosphate [Das 2011]
Function in Mus musculus: malfunction (in a liver mitochondria from a liver-specific PNPase knockout mouse model, the decrease in functional electron transport chain complexes is responsible for decreased respiration. Liver mitochondria from liver-specific knockout mice display disordered circular and smooth inner membrane criste, similar to mitochondria having impaired components of oxidative phosphorylation pathways. Citrate synthase activity, routinely used as a marker of aerobic capacity, also decreases in the liver of PNPase knockout mice compared with the wild-type mice) [Das 2011]; physiological function (pivotal role of PNPase in mitochondrial morphogenesis and respiration in vivo) [Das 2011]
Localisation in Mus musculus: mitochondrion (mammalian PNPase contains an N-terminal mitochondrial localization signal facilitating its subcellular localization in mitochondria) [Das 2011]
Source tissue in Mus musculus: liver [Das 2011]
Subunits in Streptomyces antibioticus: x * 81133, deduced from nucleotide sequence [Symmons 2000]; x * 81132, electrospray mass spectrometry [Symmons 2000]
Molecular weight in Streptomyces antibioticus: 81132 Da (x * 81132, electrospray mass spectrometry) [Symmons 2000]; 81133 Da (x * 81133, deduced from nucleotide sequence) [Symmons 2000]
Crystal structure in Streptomyces antibioticus: protein solution mixed at 3/1 ratio with well solution consisting of 2 M ammonium sulfate, 100 mM Tris-HCl, pH 8.5, 5 mM dithiothreitol and 0.75 mM Na2AsO4, crystals are harvested in a so called mirror solution from equilibrated droplets with buffer replacing enzyme solution and no added Na2AsO4, crystals of native PNPase, a tungstate derivative and a seleno-methionyl derivative [Symmons 2000]
Cloning in Streptomyces antibioticus: overexpression of gpsI gene encoding PNPase in Escherichia coli [Symmons 2000]
Purification in Streptomyces antibioticus: recombinant enzyme, HiTrap Q, HiFlow Phenyl-Sepharose [Symmons 2000]
Natural substrates and products in Pseudomonas putida: PNPase is one of the main exonucleolytic activities involved in RNA turnover and is widely conserved, but PNPase does not seem to be essential for growth, if the organisms are not subjected to special conditions, such as low temperature, transcriptional regulation, overview [Favaro 2003]
Activators (+) in Pseudomonas putida: the enzyme expression is induced upon cold shock, transcriptional regulation, overview [Favaro 2003]
Variants in Pseudomonas putida: construction of gene pnp deletion mutants, the mutants do not exhibit cold sensitivity, phenotype, overview [Favaro 2003]
Cloning in Pseudomonas putida: gene pnp, DNA and amino acid sequence determination and analyis, genetic organization, determination of the transcription pattern of pnp upon cold shock and at 30°C, overview [Favaro 2003]
Substrates and products in Chlamydomonas reinhardtii: RNAn + a nucleoside diphosphate -> RNAn+1 + phosphate [Zimmer 2009]
Function in Chlamydomonas reinhardtii: physiological function (PNPase may be solely responsible for chloroplast polyadenylation activity) [Zimmer 2009]
Localisation in Chlamydomonas reinhardtii: chloroplast [Zimmer 2009]
Cloning in Chlamydomonas reinhardtii: expressed in an Escherichia coli strain that lacks polynucleotide phosphorylase [Zimmer 2009]
Metals and ions in Mycolicibacterium smegmatis: Mg2+ (substituting manganese for magnesium as the metal cofactor enables PNPase to nibble into the DNA tract. A 3'-phosphate group prevents RNA phosphorolysis when the metal cofactor is magnesium) [Unciuleac 2013]; Mn2+ (with manganese as metal cofactor, PNPase can resect an RNA 3'-phosphate end, albeit 80fold slower than a 3'-OH) [Unciuleac 2013]
Function in Mycolicibacterium smegmatis: physiological function (PNPase discriminates RNA versus DNA during the 3' phosphorolysis reaction. A kinetic block to 3' phosphorolysis of a DNA tract within an RNA polynucleotide is exerted when resection has progressed to the point that a 3' monoribonucleotide flanks the impeding DNA segment. The position of the pause one nucleotide upstream of the first deoxynucleotide encountered is independent of DNA tract length. The duration of the pause is affected by DNA tract length, being transient for a single deoxynucleotide and durable when two or more consecutive deoxynucleotides are encountered) [Unciuleac 2013]
Variants in Mycolicibacterium smegmatis: D526A (mutation of the full-length and S1-domain deletion PNPases does not affect manganese- or magnesisum-dependent binding to RNA) [Unciuleac 2013]; D526A/D532A (mutation of the full-length and S1-domain deletion PNPases does not affect manganese-or magnesium-dependent binding to RNA) [Unciuleac 2013]
Substrates and products in Achromobacter sp. KR. 170-4: RNAn + a nucleoside diphosphate <=> RNAn+1 + phosphate (specificity overview) [Littauer 1982]; RNAn + a nucleoside diphosphate <=> RNAn+1 + phosphate (polymerization of IDP) [Littauer 1982]; RNAn + a nucleoside diphosphate <=> RNAn+1 + phosphate (polymerization of CDP) [Littauer 1982]; RNAn + a nucleoside diphosphate <=> RNAn+1 + phosphate (polymerization of GDP) [Littauer 1982]; RNAn + a nucleoside diphosphate <=> RNAn+1 + phosphate (polymerization of ADP) [Littauer 1982]
Substrates and products in Bacillus amyloliquefaciens BaM-2: poly(A) + ADP <=> poly(A)+1 + phosphate [Littauer 1982]; poly(G) + GDP <=> poly(G)+1 + phosphate [Littauer 1982]; ribonucleoside 5'-diphosphate + phosphate -> ribonucleoside 5'-diphosphate + phosphate (product: exchange reaction) [Littauer 1982]; RNAn + a nucleoside diphosphate -> RNAn+1 + phosphate (polymerization of GDP) [Littauer 1982]; RNAn + a nucleoside diphosphate -> RNAn+1 + phosphate (polymerization of ADP) [Littauer 1982]
Reaction and mechanism in Auxenochlorella pyrenoidosa: RNAn+1 + phosphate = RNAn + a nucleoside diphosphate (mechanism of elongation, overview) [Godefroy-Colburn 1972]
Substrates and products in Auxenochlorella pyrenoidosa: RNAn + a nucleoside diphosphate <=> RNAn+1 + phosphate (specificity overview) [Godefroy-Colburn 1972]; RNAn+1 + phosphate <=> RNAn + a nucleoside diphosphate [Godefroy-Colburn 1972]
Localisation in Auxenochlorella pyrenoidosa: chloroplast [Godefroy-Colburn 1972]
pH optimum in Auxenochlorella pyrenoidosa: 8-9.5 [Godefroy-Colburn 1972]
Reaction and mechanism in Salmonella enterica subsp. enterica serovar Typhimurium: RNAn+1 + phosphate = RNAn + a nucleoside diphosphate (mechanism of elongation, overview) [Godefroy-Colburn 1972]
Substrates and products in Salmonella enterica subsp. enterica serovar Typhimurium: RNAn + a nucleoside diphosphate <=> RNAn+1 + phosphate (specificity overview) [Godefroy-Colburn 1972]; RNAn+1 + phosphate <=> RNAn + a nucleoside diphosphate [Godefroy-Colburn 1972]
Function in Salmonella enterica subsp. enterica serovar Typhimurium: physiological function (the Pnp gene is required for Salmonella typhimurium virulence and gastrointestinal colonization of the natural swine host. Following intranasal inoculation, a significant increase in rectal temperature is observed in the pigs inoculated with wild-type Salmonella typhimurium compared to the pigs inoculated with the Pnp mutant. Fecal shedding of the Pnp mutant is significantly reduced during the 7-day study compared to the wild-type strain. Tissue colonization is also significantly reduced in the pigs inoculated with the pnp mutant, including the tonsils, ileocecal lymph nodes, Peyer's Patch region of the ileum, cecum and contents of the cecum) [Bearson 2013]
pH optimum in Salmonella enterica subsp. enterica serovar Typhimurium: 8-9.5 [Godefroy-Colburn 1972]
Substrates and products in Sinorhizobium meliloti F-28: RNAn + a nucleoside diphosphate -> RNAn+1 + phosphate (polymerization of CDP) [Hunt 1977]; RNAn + a nucleoside diphosphate -> RNAn+1 + phosphate (polymerization of GDP) [Hunt 1977]; RNAn + a nucleoside diphosphate -> RNAn+1 + phosphate (ADP best substrate, UDP 55%, CDP 51%, IDP 48% of activity with ADP) [Hunt 1977]; RNAn + a nucleoside diphosphate -> RNAn+1 + phosphate (polymerization of UDP) [Hunt 1977]; RNAn + a nucleoside diphosphate -> RNAn+1 + phosphate (polymerization of ADP) [Hunt 1977]
Substrates and products in Nostoc sp. MAC: poly(A) + ADP <=> poly(A)+1 + phosphate [Waters 1989]; RNAn + a nucleoside diphosphate -> RNAn+1 + phosphate (primer-independent activity) [Waters 1989]; RNAn + a nucleoside diphosphate -> RNAn+1 + phosphate (polymerization of UDP) [Waters 1989]; RNAn + a nucleoside diphosphate -> RNAn+1 + phosphate (polymerization of ADP) [Waters 1989]; RNAn + a nucleoside diphosphate -> RNAn+1 + phosphate (purified enzyme is less dependent on a primer than the enzyme in crude extracts) [Waters 1989]
Substrates and products in Escherichia coli K-12: PNPase specifically binds a synthetic RNA containing the oxidative lesion 8-hydroxyguanine, PNPase binds to RNA molecules of natural sequence that are oxidatively damaged by treatment with hydrogen peroxide, PNPase binds oxidized RNA with higher affinity than untreated RNA of the same sequence [Wu 2009]
Function in Escherichia coli K-12: malfunction (PNPase-deficient mutant is hypersensitive to oxidative challenges) [Wu 2009]; physiological function (PNPase primarily functions in exonucleolytic degradation of RNA in the 3'->5' direction, PNPase also functions in minimizing oxidized RNA in vivo) [Wu 2009]
Substrates and products in Dichelobacter nodosus: poly(A) + ADP -> poly(A)+1 + phosphate [Palanisamy 2009]
Function in Dichelobacter nodosus: physiological function (PNPase is a virulence repressor in benign strains of Dichelobacter nodosus) [Palanisamy 2009]
Expression in Dichelobacter nodosus: down-regulated (PNPase activity is lower in virulent strains of Dichelobacter nodosus) [Palanisamy 2009]
Temperature optimum in Pseudoalteromonas haloplanktis: 40 °C (shows the highest activity below 40°C) [Evangelista 2009]
Thermal stability in Pseudoalteromonas haloplanktis: 40 °C (PNPase is quite sensitive to heat treatment) [Evangelista 2009]
Stability in Pseudoalteromonas haloplanktis: PNPase is quite sensitive to heat treatment and is endowed with remarkable halotolerance [Evangelista 2009]
Activators (+) in Clostridium perfringens: poly-L-lysine (stimulation of poly(A) synthesis, phosphorolysis of poly(A) is inhibited) [Littauer 1982]; Polyarginine (stimulation of poly(A) synthesis, phosphorolysis of poly(A) is inhibited) [Littauer 1982]; Polyornithine (stimulation of poly(A) synthesis, phosphorolysis of poly(A) is inhibited) [Littauer 1982]
Stability in Clostridium perfringens: highly susceptible to proteolysis [Littauer 1982]
Reaction and mechanism in Ascaris lumbricoides / Lactiplantibacillus plantarum / Neisseria meningitidis: RNAn+1 + phosphate = RNAn + a nucleoside diphosphate (mechanism of elongation, overview) [Godefroy-Colburn 1972]
Substrates and products in Ascaris lumbricoides / Lactiplantibacillus plantarum / Neisseria meningitidis: RNAn + a nucleoside diphosphate <=> RNAn+1 + phosphate (specificity overview) [Godefroy-Colburn 1972]; RNAn+1 + phosphate <=> RNAn + a nucleoside diphosphate [Godefroy-Colburn 1972]
pH optimum in Ascaris lumbricoides / Lactiplantibacillus plantarum / Neisseria meningitidis: 8-9.5 [Godefroy-Colburn 1972]
Substrates and products in Bos taurus: RNAn + a nucleoside diphosphate -> RNAn+1 + phosphate [See 1972a]
Localisation in Bos taurus: mitochondrion [See 1972a]
Source tissue in Bos taurus: liver [See 1972a]
Substrates and products in Carassius auratus: RNAn + a nucleoside diphosphate -> RNAn+1 + phosphate [See 1972a]
Localisation in Carassius auratus: mitochondrion [See 1972a]
Source tissue in Carassius auratus: muscle [See 1972a]
Substrates and products in Gallus gallus: RNAn + a nucleoside diphosphate -> RNAn+1 + phosphate [See 1972a]
Localisation in Gallus gallus: mitochondrion [See 1972a]
Source tissue in Gallus gallus: liver [See 1972a]
Substrates and products in Oryctolagus cuniculus: RNAn + a nucleoside diphosphate -> RNAn+1 + phosphate [See 1972a]
Localisation in Oryctolagus cuniculus: mitochondrion [See 1972a]
Source tissue in Oryctolagus cuniculus: liver [See 1972a]
Natural substrates and products in Yersinia sp.: enzyme affects the expression and activity of the type III secretion system by distinct mechanisms. the RNA-binding subdomain S1-dependent effect on type III secretion system involves an RNA intermediate [Rosenzweig 2007]
Variants in Yersinia sp.: enzyme deletion strain is less virulent in mouse than the isogenic wild-type. Enzyme deletion strains show enhanced levels of type III secretion system T3SS encoding transcripts and proteins. T3SS expression levels do not differ between enzyme deletion strains expressing active and inactive S1 RNA binding domain of enzyme which is required for normal T3SS activity [Rosenzweig 2007]; polynucleotide phosphorylase deletion strain is less virulent in mouse compared with the isogenic wild-type strain. Deletion strains possess enhanced levels of type III secretion system-encoding transcripts and proteins. A S1 variant of polynucleotide phosphorylase containing a disruption in its RNA-binding subdomain cannot restore normal type III secretion system activity [Rosenzweig 2007]
Natural substrates and products in Escherichia coli MG1655: RNAn+1 + phosphate <=> RNAn + a nucleoside diphosphate (in addition to its degradative role, PNPase can also function as a polymerase, adding 3' tails to transcripts. The reverse of degradation is favored when nucleoside diphosphate rather than inorganic phosphate is present in excess) [Nurmohamed 2011]
Substrates and products in Escherichia coli MG1655: RNAn+1 + phosphate <=> RNAn + a nucleoside diphosphate (substrates used for the forward degradation reaction are poly(rA) 15-mer RNA and phosphate; product: substrates used for the reverse polymerization reaction are poly(rA) 15-mer RNA and ADP) [Nurmohamed 2011]
Substrates and products in Triticum aestivum: RNAn + a nucleoside diphosphate -> RNAn+1 + phosphate (primer-dependent activity) [Godefroy-Colburn 1972]
Source tissue in Triticum aestivum: root [Godefroy-Colburn 1972]
Substrates and products in Brevibacterium sp. JM 98A: poly(A) + ADP -> poly(A)+1 + phosphate (product: no phosphorolysis activity with poly(G)) [Yang 1979]; RNAn + a nucleoside diphosphate -> RNAn+1 + phosphate (arsenolysis of poly(A), poly(C), poly(U) and poly(G)) [Yang 1979]
Substrates and products in Yersinia pseudotuberculosis: RNAn+1 + phosphate -> RNAn + a nucleoside diphosphate (PNPase enhances the ability of Yersinia pseudotuberculosis to withstand the killing activities of murine macrophages. PNPase is required for the optimal functioning of the Yersinia type three secretion system, an organelle that injects effector proteins directly into host cells. PNPase plays multifaceted roles in enhancing Yersinia survival in response to stressfull conditions) [Rosenzweig 2005]
Natural substrates and products in Salmonella enterica: enzyme is involved in tuning the expression of virulence genes and bacterial fitness during infection [Ygberg 2006]
Variants in Salmonella enterica: enzyme inactivation strain, PNPase deficiency results in increased expression of salmonella plasmid virulence genes. Six genes are significantly upregulated, including spvABC, rtcB, entC, and STM2236. A growth advantage of the mutant strain in BALB/c mice depends on plasmid virulence gene spvR as well [Ygberg 2006]
Substrates and products in Bacillus subtilis BG214: in the presence of Mn2+ and low-level inorganic phosphate, PNPase degrades single-stranded DNA, the limited end-processing of DNA is regulated by ATP and is inactive in the presence of Mg2+ or high-level inorganic phosphate [Cardenas 2009]; RNAn + a nucleoside diphosphate -> RNAn+1 + phosphate [Cardenas 2009]
Substrates and products in Staphylococcus epidermidis ATCC 12228: poly(A)(n-1) + ADP <=> poly(A)n + phosphate [Raj 2018]; poly(A)n + phosphate <=> poly(A)(n-1) + ADP [Raj 2018]
Specific activity in Bradyrhizobium japonicum: 0.02 µmol/min/mg (ADP polymerization in crude extract) [Hunt 1977]
Natural substrates and products in Pseudomonas putida KT 2240: PNPase is one of the main exonucleolytic activities involved in RNA turnover and is widely conserved, but PNPase does not seem to be essential for growth, if the organisms are not subjected to special conditions, such as low temperature, transcriptional regulation, overview [Favaro 2003]
Natural substrates and products in Escherichia coli JM83: polynucleotide phosphorylase is essential for growth at low temperatures, while polymerization activity is not essential. RNase PH domains 1 and 2 of polynucleotide phosphorylase are important for its cold shock function, suggesting that the RNase activity of the enzyme is critical for its essential function at low temperature. Its polymerization activity is dispensable in its cold shock function. The RNase R , which is cold inducible, cannot complement the cold shock function of PNPase [Awano 2008]
Substrates and products in Streptomyces coelicolor: examination of phosphorolytic activity. Enzyme is able to digest a substrate with a 3' single-stranded tail as well as a substrate possessing a 3' stem-loop structure. Presence of nucleoside diphosphates results in decrease of Km value for phosphorolytic activity [Chang 2008]
Natural substrates and products in Escherichia coli MG1693: polyribonucleotide phosphorylase-mediated degradation is a major regulatory event controlling the levels of sRNAs, namely stationary phase regulators MicA and RybB, that are required for the accurate expression of outer membrane proteins. Degradation by PNPase surpasses the effect of endonucleolytic cleavages by RNase E. Polyribonucleotide phosphorylase is an important enzyme in the growth phase adaptation to stationary phase [Andrade 2008]
Substrates and products in Escherichia coli K-12 CA244: PNPase specifically binds a synthetic RNA containing the oxidative lesion 8-hydroxyguanine, PNPase binds to RNA molecules of natural sequence that are oxidatively damaged by treatment with hydrogen peroxide, PNPase binds oxidized RNA with higher affinity than untreated RNA of the same sequence [Wu 2009]
Natural substrates and products in Arabidopsis thaliana Col-0.: polynucleotide phosphorylase is an exoribonuclease [Germain 2011]

Enzyme: EC 2.7.7.8: polyribonucleotide nucleotidyltransferase.
Protein in Pseudomonas aeruginosa: studied in [Godefroy-Colburn 1972, Chen 2016]; pnp (Q9HV59) [Fan 2020, Fan 2019]
Protein in Staphylococcus aureus: pnp (Q7A5X7) [Numata 2014]
Protein in Mus musculus: studied in [Das 2011]
Names used in Mus musculus: hPNPaseold-35 [Das 2011]; PNPase [Das 2011]; polynucleotide phosphorylase [Das 2011]
Protein in Streptomyces antibioticus: pnp (Q53597) [Symmons 2000]
Protein in Pseudomonas putida: pnp (O87792) (gene pnp) [Favaro 2003]
Names used in Pseudomonas putida: PNPase [Favaro 2003]; polynucleotide phosphorylase [Favaro 2003]
Protein in Chlamydomonas reinhardtii: studied in [Zimmer 2009]
Names used in Chlamydomonas reinhardtii: PNPase [Zimmer 2009]; polynucleotide phosphorylase [Zimmer 2009]
Protein in Mycolicibacterium smegmatis: pnp (A0QVQ5) [Unciuleac 2013]
Names used in Mycolicibacterium smegmatis: PNPase [Unciuleac 2013]
Protein in Achromobacter sp. KR. 170-4: KR. 170-4 [Littauer 1982]
Protein in Bacillus amyloliquefaciens BaM-2: BaM-2 [Littauer 1982]
Protein in Auxenochlorella pyrenoidosa: studied in [Godefroy-Colburn 1972]
Protein in Salmonella enterica subsp. enterica serovar Typhimurium: studied in [Godefroy-Colburn 1972, Bearson 2013]
Protein in Sinorhizobium meliloti F-28: studied in [Hunt 1977]
Protein in Nostoc sp. MAC: MAC [Waters 1989]
Protein in Escherichia coli K-12: studied in [Wu 2009]
Names used in Escherichia coli K-12: PNPase [Wu 2009]; polynucleotide phosphorylase [Wu 2009]
Protein in Dichelobacter nodosus: pnp (A5EXU0) [Palanisamy 2009]
Names used in Dichelobacter nodosus: PNPase [Palanisamy 2009]; polynucleotide phosphorylase [Palanisamy 2009]
Protein in Pseudoalteromonas haloplanktis: studied in [Evangelista 2009]
Names used in Pseudoalteromonas haloplanktis: PNPase [Evangelista 2009]; polynucleotide phosphorylase [Evangelista 2009]
Protein in Clostridium perfringens: studied in [Littauer 1982]
Protein in Ascaris lumbricoides / Lactiplantibacillus plantarum / Neisseria meningitidis: studied in [Godefroy-Colburn 1972]
Protein in Bos taurus: calf [See 1972a]
Protein in Carassius auratus: studied in [See 1972a]
Protein in Gallus gallus: cock [See 1972a]
Protein in Oryctolagus cuniculus: studied in [See 1972a]
Protein in Yersinia sp.: studied in [Rosenzweig 2007]
Protein in Escherichia coli MG1655: gene pnp [Carzaniga 2012]; studied in [Nurmohamed 2011]
Protein in Triticum aestivum: wheat [Godefroy-Colburn 1972]
Protein in Brevibacterium sp. JM 98A: JM 98A [Yang 1979]
Protein in Yersinia pseudotuberculosis: studied in [Rosenzweig 2005]
Names used in Yersinia pseudotuberculosis: PNPase [Rosenzweig 2005]
Protein in Salmonella enterica: studied in [Ygberg 2006]
Protein in Bacillus subtilis BG214: studied in [Cardenas 2009]
Protein in Staphylococcus epidermidis ATCC 12228: pnp (Q8CST1) [Raj 2018]
Protein in Bradyrhizobium japonicum: studied in [Hunt 1977]
Protein in Pseudomonas putida KT 2240: pnp (O87792) (gene pnp) [Favaro 2003]
Protein in Escherichia coli JM83: studied in [Awano 2008]
Protein in Streptomyces coelicolor: studied in [Chang 2008]
Protein in Escherichia coli MG1693: studied in [Andrade 2008]
Protein in Escherichia coli K-12 CA244: studied in [Wu 2009]
Protein in Arabidopsis thaliana Col-0.: studied in [Germain 2011]

References:
[Littauer 1982] Littauer, U.Z.; Soreq, H. Polynucleotide phosphorylase (1982), The Enzymes, 3rd. Ed. (Boyer, P. D. , ed. ), 15B, 517-553.
[Godefroy-Colburn 1972] Godefroy-Colburn, T.; Grunenberg-Manago, M. Polynucleotide phosphorylase (1972), The Enzymes, 3rd. Ed. (Boyer, P. D. , ed. ), 7, 533-574.
[Hunt 1977] Hunt, R.E.; Cowles, J.R. Physiological levels and properties of polynucleotide phosphorylase of Rhizobium meliloti (1977), J. Gen. Microbiol., 102, 403-411.
[Yang 1979] Yang, H.H.; Thayer, D.W.; Yang, S.P. Purification of an Endogenous polynucleotide phosphorylase from Brevibacterium JM98A (1979), Appl. Environ. Microbiol., 38, 159-161.
[See 1972a] See, Y.P.; Fitt, P.S. A study of the localization of polynucleotide phosphorylase within rat liver cells and of its distribution among rat tissues and diverse animal species (1972), Biochem. J., 130, 355-362.
[Waters 1989] Waters, M.F.; McLennan, A.G.; Carr, N.G. Purification and activity gel analysis of polynucleotide phosphorylase from the cyanobacterium Nostoc sp. MAC (1989), J. Gen. Microbiol., 135, 2045-2054.
[Symmons 2000] Symmons, M.F.; Jones, G.H.; Luisi, B.F. A duplicated fold is the structural basis for polynucleotide phosphorylase catalytic activity, processivity, and regulation (2000), Structure Fold. Des., 8, 1215-1226.
[Rosenzweig 2005] Rosenzweig, J.A.; Weltman, G.; Plano, G.V.; Schesser, K. Modulation of Yersinia type three secretion systen by the S1 domain of polynucleotide phosphorylase (2005), J. Biol. Chem., 280, 156-163.
[Rosenzweig 2007] Rosenzweig, J.A.; Chromy, B.; Echeverry, A.; Yang, J.; Adkins, B.; Plano, G.V.; McCutchen-Maloney, S.; Schesser, K. Polynucleotide phosphorylase independently controls virulence factor expression levels and export in Yersinia spp. (2007), FEMS Microbiol. Lett., 270, 255-264.
[Ygberg 2006] Ygberg, S.E.; Clements, M.O.; Rytkoenen, A.; Thompson, A.; Holden, D.W.; Hinton, J.C.; Rhen, M. Polynucleotide phosphorylase negatively controls spv virulence gene expression in Salmonella enterica (2006), Infect. Immun., 74, 1243-1254.
[Favaro 2003] Favaro, R.; Deho, G. Polynucleotide phosphorylase-deficient mutants of Pseudomonas putida (2003), J. Bacteriol., 185, 5279-5286.
[Awano 2008] Awano, N.; Inouye, M.; Phadtare, S. RNase activity of polynucleotide phosphorylase is critical at low temperature in Escherichia coli and is complemented by RNase II (2008), J. Bacteriol., 190, 5924-5933.
[Chang 2008] Chang, S.A.; Cozad, M.; Mackie, G.A.; Jones, G.H. Kinetics of polynucleotide phosphorylase: comparison of enzymes from Streptomyces and Escherichia coli and effects of nucleoside diphosphates (2008), J. Bacteriol., 190, 98-106.
[Andrade 2008] Andrade, J.M.; Arraiano, C.M. PNPase is a key player in the regulation of small RNAs that control the expression of outer membrane proteins (2008), RNA, 14, 543-551.
[Wu 2009] Wu, J.; Jiang, Z.; Liu, M.; Gong, X.; Wu, S.; Burns, C.M.; Li, Z. Polynucleotide phosphorylase protects Escherichia coli against oxidative stress (2009), Biochemistry, 48, 2012-2020.
[Palanisamy 2009] Palanisamy, S.K.; Fletcher, C.; Tanjung, L.; Katz, M.E.; Cheetham, B.F. Deletion of the C-terminus of polynucleotide phosphorylase increases twitching motility, a virulence characteristic of the anaerobic bacterial pathogen Dichelobacter nodosus (2009), FEMS Microbiol. Lett., 302, 39-45.
[Cardenas 2009] Cardenas, P.P.; Carrasco, B.; Sanchez, H.; Deikus, G.; Bechhofer, D.H.; Alonso, J.C. Bacillus subtilis polynucleotide phosphorylase 3’-to-5’ DNase activity is involved in DNA repair (2009), Nucleic Acids Res., 37, 4157-4169.
[Zimmer 2009] Zimmer, S.; Schein, A.; Zipor, G.; Stern, D.; Schuster, G. Polyadenylation in Arabidopsis and Chlamydomonas organelles: The input of nucleotidyltransferases, poly(A) polymerases and polynucleotide phosphorylase (2009), Plant J., 59, 88-99.
[Evangelista 2009] Evangelista, G.; Falasca, P.; Ruggiero, I.; Masullo, M.; Raimo, G. Molecular and functional characterization of polynucleotide phosphorylase from the antarctic eubacterium Pseudoalteromonas haloplanktis (2009), Protein Pept. Lett., 16, 999-1005.
[Carzaniga 2012] Carzaniga, T.; Antoniani, D.; Deho, G.; Briani, F.; Landini, P. The RNA processing enzyme polynucleotide phosphorylase negatively controls biofilm formation by repressing poly-N-acetylglucosamine (PNAG) production in Escherichia coli C (2012), BMC Microbiol., 12, 270.
[Nurmohamed 2011] Nurmohamed, S.; Vincent, H.A.; Titman, C.M.; Chandran, V.; Pears, M.R.; Du, D.; Griffin, J.L.; Callaghan, A.J.; Luisi, B.F. Polynucleotide phosphorylase activity may be modulated by metabolites in Escherichia coli (2011), J. Biol. Chem., 286, 14315-14323.
[Das 2011] Das, S.K.; Bhutia, S.K.; Sokhi, U.K.; Dash, R.; Azab, B.; Sarkar, D.; Fisher, P.B. Human polynucleotide phosphorylase (hPNPase(old-35)): an evolutionary conserved gene with an expanding repertoire of RNA degradation functions (2011), Oncogene, 30, 1733-1743.
[Germain 2011] Germain, A.; Herlich, S.; Larom, S.; Kim, S.H.; Schuster, G.; Stern, D.B. Mutational analysis of Arabidopsis chloroplast polynucleotide phosphorylase reveals roles for both RNase PH core domains in polyadenylation, RNA 3'-end maturation and intron degradation (2011), Plant J., 67, 381-394.
[Unciuleac 2013] Unciuleac, M.C.; Shuman, S. Discrimination of RNA from DNA by polynucleotide phosphorylase (2013), Biochemistry, 52, 6702-6711.
[Chen 2016] Chen, R.; Weng, Y.; Zhu, F.; Jin, Y.; Liu, C.; Pan, X.; Xia, B.; Cheng, Z.; Jin, S.; Wu, W. Polynucleotide phosphorylase regulates multiple virulence factors and the stabilities of small RNAs RsmY/Z in Pseudomonas aeruginosa (2016), Front. Microbiol., 7, 247.
[Numata 2014] Numata, S.; Nagata, M.; Mao, H.; Sekimizu, K.; Kaito, C. CvfA protein and polynucleotide phosphorylase act in an opposing manner to regulate Staphylococcus aureus virulence (2014), J. Biol. Chem., 289, 8420-8431.
[Bearson 2013] Bearson, S.M.; Bearson, B.L.; Lee, I.S.; Kich, J.D. Polynucleotide phosphorylase (PNPase) is required for Salmonella enterica serovar Typhimurium colonization in swine (2013), Microb. Pathog., 65, 63-66.
[Fan 2020] Fan, Z.; Pan, X.; Wang, D.; Chen, R.; Fu, T.; Yang, B.; Jin, Y.; Bai, F.; Cheng, Z.; Wu, W. Pseudomonas aeruginosa polynucleotide phosphorylase controls tolerance to aminoglycoside antibiotics by regulating the MexXY multidrug efflux pump (2020), Antimicrob. Agents Chemother., 65, e01846 .
[Raj 2018] Raj, R.; Mitra, S.; Gopal, B. Characterization of Staphylococcus epidermidis polynucleotide phosphorylase and its interactions with ribonucleases RNase J1 and RNase J2 (2018), Biochem. Biophys. Res. Commun., 495, 2078-2084 .
[Fan 2019] Fan, Z.; Chen, H.; Li, M.; Pan, X.; Fu, W.; Ren, H.; Chen, R.; Bai, F.; Jin, Y.; Cheng, Z.; Jin, S.; Wu, W. Pseudomonas aeruginosa polynucleotide phosphorylase contributes to ciprofloxacin resistance by regulating PrtR (2019), Front. Microbiol., 10, 1762 .